Curated chemical-gene interactions, Comparative Toxicogenomics Database
Organism: Mus musculus

The compound results in increased expression of protein:
- Cebpa, Fasn, Lpl, Srebf1 (PMID 39004236)
- Tgfb1 (PMID 36243147)

The compound results in increased expression of mRNA:
- Lpl, Pparg, Srebf1 (PMID 39004236)

The compound results in increased activity of protein:
- Gapdh (PMID 39004236)

Interactions in context:
- the compound results in increased expression of and results in increased activity of CYP2E1 protein (PMID 36243147)

Effects on cell and tissue processes:
- [the compound affects indole metabolic process] which results in increased abundance of Indican, in Plasma (PMID 36243147)
- [the compound affects indole metabolic process] which results in increased abundance of Indican, in Hepatocytes (PMID 36243147)
- [the compound affects indole metabolic process] which results in increased abundance of indole, in Colon (PMID 36243147)
- the compound results in increased lipid droplet formation, in 3T3-L1 Cells (PMID 39004236)
- the compound results in increased positive regulation of adiponectin secretion, in 3T3-L1 Cells (PMID 39004236)
- the compound results in increased positive regulation of fat cell differentiation, in 3T3-L1 Cells (PMID 39004236)
- the compound results in decreased positive regulation of melanin biosynthetic process, in Melanocytes, Cell Line, Tumor (PMID 25337692)

Compound: Pantoprazole (MeSH D000077402)
